Curated chemical-gene interactions, Comparative Toxicogenomics Database
Organism: Oncorhynchus mykiss

The compound results in decreased activity of protein:
- ABCG2A (PMID 27475308)

Compound: bisbenzimide ethoxide trihydrochloride (MeSH C017807)
